MNXR97742: Dolichyl-phosphate-mannose-glycolipid alpha-mannosyltransferase (CHO)

Reaction: (alpha-D-mannosyl)7-beta-D-mannosyl-diacetylchitobiosyldiphosphodolichol + Dolichyl phosphate D mannose = Dolichol phosphate + (alpha-D-Mannosyl)8-beta-D-mannosyl-diacetylchitobiosyldiphosphodolichol
Not balanced or not checked.
Compounds:
- (alpha-D-mannosyl)7-beta-D-mannosyl-diacetylchitobiosyldiphosphodolichol (MNXM31424; chebi:37636)
- Dolichyl phosphate D mannose (MNXM733603; biggM:dolmanp)
- Dolichol phosphate (MNXM51499; hmdb:HMDB0006353), C15H29O4P, charge 0, SMILES CC(C)=CCC/C(C)=C/CCC(C)CCOP(=O)(O)O
- (alpha-D-Mannosyl)8-beta-D-mannosyl-diacetylchitobiosyldiphosphodolichol (MNXM726490; biggM:m8mpdol)

The same reaction in each source database:
- BiGG DOLPMT4_er (Dolichyl-phosphate-mannose-glycolipid alpha-mannosyltransferase (CHO)): Dolichol phosphate C15H27O4P + H+ + (alpha-D-Mannosyl)8-beta-D-mannosyl-diacetylchitobiosyldiphosphodolichol = Dolichyl phosphate D mannose C21H38O9P + (alpha-D-Mannosyl)7-beta-D-mannosyl-diacetylchitobiosyldiphosphodolichol
- BiGG G12MT4_c (Alpha-1,2-mannosyltransferase (m8mpdol)): H+ + Dolichol phosphate C15H27O4P + (alpha-D-Mannosyl)8-beta-D-mannosyl-diacetylchitobiosyldiphosphodolichol = Dolichyl phosphate D mannose C21H38O9P + (alpha-D-Mannosyl)7-beta-D-mannosyl-diacetylchitobiosyldiphosphodolichol
